# exsE regulon

Organism: Pseudomonas aeruginosa PAO1
Source: Abasy Atlas

Repressed targets (1):
- exsC (PA1710), exoenzyme S synthesis protein C: strong evidence

Regulator gene: PA1711, hypothetical protein
